Organism: Parvibaculum lavamentivorans (strain DS-1 / DSM 13023 / NCIMB 13966)

Member: Cyclic pyranopterin monophosphate synthase, gene moaC (Plav_3176), UniProt A7HXZ9, EC 4.6.1.17
  (8S)-3',8-cyclo-7,8-dihydroguanosine 5'-triphosphate = cyclic pyranopterin phosphate + diphosphate [RHEA:49580]
  Evidence for the pathway: by sequence model

Pathway: molybdopterin biosynthesis (cofactor biosynthesis) in Parvibaculum lavamentivorans (strain DS-1 / DSM 13023 / NCIMB 13966).
